Pathway: hydrogen sulfide biosynthesis
Organism: Mycobacterium sp. (strain KMS)

Class: Sulfur metabolism

Sub-pathway: sulfite from sulfate
Step 1 of 3: Sulfate adenylyltransferase subunit 2, gene cysD (Mkms_3993), UniProt A1UK27, EC 2.7.7.4
  sulfate + ATP + H(+) = adenosine 5'-phosphosulfate + diphosphate [RHEA:18133]
  Function: With CysN forms the ATP sulfurylase (ATPS) that catalyzes the adenylation of sulfate producing adenosine 5'-phosphosulfate (APS) and diphosphate, the first enzymatic step in sulfur assimilation pathway. APS synthesis involves the formation of a high-energy phosphoric-sulfuric acid anhydride bond driven by GTP hydrolysis by CysN coupled to ATP hydrolysis by CysD.
  Evidence for the pathway: by sequence model
